Pathway: malonyl-CoA biosynthesis
Organism: Lactobacillus helveticus (strain DPC 4571)

Class: Lipid metabolism

Sub-pathway: malonyl-CoA from acetyl-CoA
Step 1 of 1: Acetyl-coenzyme A carboxylase carboxyl transferase subunit beta, gene accD (lhv_1924), UniProt A8YXR2, EC 2.1.3.15
  N(6)-carboxybiotinyl-L-lysyl-[protein] + acetyl-CoA = N(6)-biotinyl-L-lysyl-[protein] + malonyl-CoA [RHEA:54728]
  Cofactors: Zn(2+)
  Location: Cytoplasm
  Evidence for the pathway: by sequence model
